Proteomic data of liver in mice with hyperlipidemia
The proteomic data of liver in mice with hyperlipidemia. Pingping Song, et al. Data Brief. 2021 Jun;36:107050. PMC8113717, F2a

The analysis for enrichment pathway between Diet III vs I groups. A: Galactose metabolism; B: Fatty acid degradation; C: Steroid biosynthesis; D: Steroid hormone biosynthesis; E: Valine, leucine and isoleucine degradation; F: Lysine degradation; G: Tryptophan metabolism; H: β-alanine metabolism; I: Pyruvate metabolism; J: Propanoate metabolism; K: Butanoate metabolism; L: Terpenoid backbone biosynthesis; M: Drug metabolism-other enzymes; N: Biosynthesis of unsaturated fatty acids; O: PPAR signaling pathway; P: Maturity onset diabetes of the young; Q: Bile secretion; R: Cholesterol metabolism. The proteins in green were down-regulated, proteins in red were up-regulated and in yellow some proteins were up-regulated and some were down-regulated.
